Schematic diagram illustrating lipid droplet formation, VLDL secretion, and pathways involving hepatic inflammation
Liver-specific loss of Perilipin 2 alleviates diet-induced hepatic steatosis, inflammation, and fibrosis. Charles P. Najt, et al. Am J Physiol Gastrointest Liver Physiol. 2016 May 1;310(9):G726-G738. PMC4867327, F9

Schematic diagram illustrating lipid droplet formation, VLDL secretion, and pathways involving hepatic inflammation. For lipid droplet formation, phospholipids and triglycerides synthesized at the endoplasmic reticulum (ER) form naïve lipid droplets. Hepatic ablation of Plin2 decreases lipid droplet size and number. The MCD diet induces lipid accumulation, resulting in increased lipid droplet size, an effect blunted in L-KO mice. For Plin2-null lipid droplets, lack of Plin2 results in formation of smaller lipid droplets and production of MTTP-rich microsomes that are precursors of pre-VLDL and VLDL particles (, ). For VLDL secretion, partially lipidated ApoB100-containing microsomes constitute naive VLDL particles in the ER. MTTP transfers triglycerides and phospholipids to the nascent VLDL to form pre-VLDL that are stabilized by ApoE. The MCD diet inhibited PC synthesis in WT mice, leading to decreased levels of VLDL and increased hepatic steatosis. For lipid droplet expansion, CCT translocates to the lipid droplet surface and begins production of PC to expand the lipid monolayer (). The lack of choline in the MCD diet favors PC synthesis via the PEMT pathway over CCT-mediated production. Plin2 may block lipase activity of HSL and ATGL (). For hepatic inflammation, NLRP3 inflammasomes mediate caspase-1 activation of proinflammatory cytokine IL-1β. PERK, an ER stress marker, induces increased expression of CHOP, which then upregulates pro-caspase-1, which is cleaved by NLRP3 (, ) to generate the active form, caspase-1. Several proinflammatory markers target lipid droplets including COX2 and prostaglandin E synthase (PGES) (, , ). L-KO mice fed the MCD diet exhibit decreased expression of CHOP, resulting in decreased activation of caspase-1 and IL-1β.

Candidate Homo sapiens genes, from OCR of the figure and alias matching: PEMT, MTTP, TG, APOE, SMS, PLIN2, PC, APOB, ATIC, NLRP3, MT-CO2, CASP1, IL1B
